Interferon omega receptor-ligand complex
Organism: Homo sapiens
Complex Portal accession: CPX-6010
Also called: Type I interferon receptor-ligand complex; Type I IFN receptor-ligand complex; Interferon alpha beta receptor-ligand complex; IFNAR complex
Assembly: Heterotrimer

Receptor-ligand complex whose formation is triggered in response to viruses, bacteria or microbial nucleic acids to engage downstream signalling pathways that activate innate and adaptive immune responses. Following complex assembly TYK2 (P29597) and/or members of the JAK family of tyrosine-protein kinases are activated by reciprocal transphosphorylation. Subsequently, they phosphorylate several tyrosine residues in the membrane-distal, intracellular domains of IFNAR1 and IFNAR2, which, in turn, recruit further effector proteins that propagate downstream signalling.

Properties: There are three different types of IFNs (I–III), and the type I IFNs are the largest family. It can be divided into five classes (IFN-alpha, beta, epsilon, kappa and omega), of which IFN-alpha can be further divided into 12 subtypes (IFNA1,2,4,5,6,7,8,10,14,16,17,21). IFNAR1 and IFNAR2 are present as monomers at the plasma membrane of unstimulated cells. Upon stimulus induction (e.g. viral infection), type I IFNs bind IFNAR1 and IFNAR2 triggering the formation of an active signalling complex.

Gene Ontology: type I interferon signaling pathway (GO:0060337); type I interferon receptor activity (GO:0004905); cellular response to virus (GO:0098586); protein tyrosine kinase activity (GO:0004713); receptor complex (GO:0043235)

Components:
1. IFNW1 (Interferon omega-1, UniProt P05000), 1 copy
2. IFNAR1 (Interferon alpha/beta receptor 1, UniProt P17181), 1 copy
3. IFNAR2 (Interferon alpha/beta receptor 2, UniProt P48551), 1 copy

Evidence: physical interaction evidence used in manual assertion (ECO:0000353); wwpdb:3SE4
References: PMID 30936491, PMID 23046138